Caption: Models for Agrin/MuSK-mediated NMJ formation: Four distinct models for how agrin and MuSK orchestrate the organization of the motor endplate. Our data argue strongly against the first, simple, model (A), in which agrin-mediated MuSK kinase activation is sufficient to lead to AChR clustering. In the second model (B), MuSK kinase activation is not sufficient because agrin independently activates a second, distinct, receptor system that is also required for AChR clustering. A variety of data, discussed in the text, argue against this model. Although it remains possible that MASC provides its own signaling pathway (C), we have no data to support this. The model (D) most strongly supported by our data and that of Apel et al. (), indicates that in addition to functioning through intracellular pathways activated by the MuSK kinase domain, the agrin/MASC/MuSK complex acts extracellularly to help recruit and assemble components of the NMJ.
Paper: Kinase domain of the muscle-specific receptor tyrosine kinase (MuSK) is sufficient for phosphorylation but not clustering of acetylcholine receptors: Required role for the MuSK ectodomain?. David J. Glass, et al. Proc Natl Acad Sci U S A. 1997 Aug 5;94(16):8848-8853. PMC23162, F6
Pathway figure: Models for Agrin/MuSK-mediated NMJ formation: Four distinct models for how agrin and MuSK orchestrate the organization of the motor endplate
